Kinetic measurements of one enzymatic reaction
Homo sapiens: IMP cyclohydrolase (EC 3.5.4.10), ATIC (P31939). Source: Catalytic mechanism of the cyclohydrolase activity of human aminoimidazole carboxamide ribonucleotide formyltransferase/inosine monophosphate cyclohydrolase (PMID 14756554).
  forward direction; rate law Michaelis-Menten; pH 7.5, 22 °C; Km(1-(5'-Phosphoribosyl)-5-formamido-4-imidazolecarboxamide) 9e-07 ± 1e-07 M, kcat/Km(1-(5'-Phosphoribosyl)-5-formamido-4-imidazolecarboxamide) 1e+07 M^-1 s^-1, kcat 8.6 ± 0.2 s^-1, concentration(unknown compound) 1e-08 to 7e-07 M
  forward direction

Reaction: 1-(5'-Phosphoribosyl)-5-formamido-4-imidazolecarboxamide <-> H2O + IMP (SABIO-RK)
Pathways: Biosynthesis of secondary metabolites; Metabolic pathways; Purine metabolism
KEGG Reaction: R01127
MetaNetX Reaction: MNXR100783
Rhea Reaction: 18445
MetaCyc Reaction: IMPCYCLOHYDROLASE-RXN